TMC1 (Homo sapiens): relations recorded in Comparative Toxicogenomics Database
Pathway Commons computed the links between genes from records about chemicals. Many just mean that two genes share a chemical or a treatment in the cited papers.

TMC1 has its state changed by CXCL8 [PMID 25435355, 28238931]; HSPA1A [PMID 25435355, 31730894].
TMC1 is affected by 2-palmitoylglycerol [PMID 37199045]; 4,4'-sulfonyldiphenol [PMID 31601247]; Aflatoxin B2 alpha [PMID 30157460]; CGP 52608 [PMID 28238834]; aflatoxin B1 [PMID 27153756]; benzo[a]pyrene [PMID 25435355, 27901495]; benzo[e]pyrene [PMID 30157460]; bisphenol A [PMID 25181051, 31601247, 33476716]; cobalt dichloride [PMID 20105288]; fulvestrant [PMID 31601247]; methapyrilene [PMID 30157460]; propanal [PMID 26079696]; sodium arsenite [PMID 34032870, 37682722]; valproic acid [PMID 29154799].
TMC1 is in a complex with RORA.